Candidate Homo sapiens genes, from OCR of the figure and alias matching: EGF, EGFR, HMGA2, MTOR, SOX2
Candidate Mus musculus genes, from OCR of the figure and alias matching: Egf, Egfr, Hmga2, Mtor, Sox2

Caption: Schematic diagram explaining the mechanism of CSC maintenance in cervical cancer via let-7i-5p, miR-181a-2-3p and EGF/PI3K/SOX2 axis. In this study, it was observed that exogenous EGF added to the media used for CSC enrichment induces the expression of PI3K and phosphorylates AKT, leading to the enhanced expression of SOX2. SOX2 silencing drastically reduced the CSC population in CaSki cells. The inhibition of EGFR phosphorylation and PI3K reduced the expression of SOX2 and subsequently suppressed the CSC population, thereby establishing the role of EGF pathway in the maintenance of cervical CSCs. While EGF pathway promotes CSC maintenance, let-7i-5p and miR-181a-2-3p counteracts by indirectly targeting SOX2 and thereby suppressing the cervical CSCs. let-7i-5p inhibits HMGA2 (an inducer of SOX2 expression) and miR-181a-2-3p inhibits PI3kinase p55γ (PI3K activator). Hence, activation of EGF pathway and inhibition of let-7i-5p and miR-181a-2-3p are vital for cervical CSC maintenance. The reported literature suggests that HPV infection may cause activation of EGF pathway. If proven, this would perhaps explain the formation of cervical CSCs and hence the origin of cervical cancer.
Paper: let-7i-5p, miR-181a-2-3p and EGF/PI3K/SOX2 axis coordinate to maintain cancer stem cell population in cervical cancer. Ravindresh Chhabra. Sci Rep. 2018;8:7840. PMC5959917, F6
Pathway figure: Schematic diagram explaining the mechanism of CSC maintenance in cervical cancer via let-7i-5p, miR-181a-2-3p and EGF/PI3K/SOX2 axis
